Organism: Homo sapiens
Source: TCDB, family

Members (7):
1. SLC10A1, SLC10A2, SLC10A3, SLC10A4, SLC10A5, SLC10A6, SLC10A7

Category: Bile Acid:Na+ Symporter (BASS)